RHEA:76895: 2-hexyl-5-pentylresorcinol + reduced [NADPH--hemoprotein reductase] + O2 = 2-hexyl-5-(5-hydroxypentyl)resorcinol + oxidized [NADPH--hemoprotein reductase] + H2O + H(+)

Left side:
- 2-hexyl-5-pentylresorcinol: CHEBI:195466; formula C17H28O2, charge 0; SMILES CCCCCCc1c(O)cc(CCCCC)cc1O
- reduced [NADPH--hemoprotein reductase]: GENERIC:11964; reactive part FMNH2 (CHEBI:57618)
- O2 [dioxygen]: CHEBI:15379; formula O2, charge 0; SMILES O=O
Right side:
- 2-hexyl-5-(5-hydroxypentyl)resorcinol: CHEBI:195467; formula C17H28O3, charge 0; SMILES CCCCCCc1c(O)cc(CCCCCO)cc1O
- oxidized [NADPH--hemoprotein reductase]: GENERIC:11965; reactive part FMN (CHEBI:58210)
- H2O [water]: CHEBI:15377; formula H2O, charge 0; SMILES O
- H(+) [hydron]: CHEBI:15378; formula H, charge 1; SMILES [H+]
Reaction SMILES (left to right): CCCCCCC1=C(O)C=C(CCCCC)C=C1O.CC1=C(C)C=C2C(=C1)NC1=C(NC(=O)NC1=O)N2C[C@H](O)[C@H](O)[C@H](O)COP(=O)([O-])[O-].O=O>>CCCCCCC1=C(O)C=C(CCCCCO)C=C1O.CC1=C(C)C=C2C(=C1)/N=C1/C(=O)[N-]C(=O)N=C1N2C[C@H](O)[C@H](O)[C@H](O)COP(=O)([O-])[O-].[H]O[H].[H+]
Status: approved, chemically balanced.

Enzymes curated in Swiss-Prot (1 proteins, 1 organisms):
- Homo sapiens (Human): CYP4F11, Cytochrome P450 4F11 (Q9HBI6; experimental; PMID:36565673)

Literature: PMID:36565673
